EC 3.4.23.46: memapsin 2

Other names: BACE1; beta-secretase; beta-site Alzheimer's amyloid precursor protein cleaving enzyme 1; beta-site APP-cleaving enzyme 1; membrane-associated aspartic protease 2
Class: Hydrolases (EC 3.-.-.-) > Acting on peptide bonds (peptidases) (EC 3.4.-.-) > Aspartic endopeptidases (EC 3.4.23.-)
Reaction catalysed:
- Broad endopeptidase specificity. Cleaves Glu-Val-Asn-Leu-|-Asp-Ala-Glu-Phe in the Swedish variant of Alzheimer's amyloid precursor protein
Comments:
- Suggested to be the major 'beta-secretase' responsible for the cleavage of the beta-amyloid precursor protein to form the amyloidogenic beta-peptide that is implicated in the pathology of Alzheimer's disease.
- Belongs to peptidase family A1.

Swiss-Prot proteins (5 in 5 organisms):
- Bos taurus (Bovine): BACE1 (Q2HJ40)
- Cavia porcellus (Guinea pig): BACE1 (Q1KLR6)
- Homo sapiens (Human): BACE1 (P56817)
- Mus musculus (Mouse): Bace1 (P56818)
- Rattus norvegicus (Rat): Bace1 (P56819)
